ADAM15 (Homo sapiens): relations recorded in Comparative Toxicogenomics Database
Gene-to-gene relations here were derived automatically, often by joining two papers through a shared chemical. They need not mean that one gene acts on the other.

ADAM15 has its expression controlled by INS [PMID 28628672]; PPARA [PMID 19710929].
ADAM15 is affected by 17beta-estradiol [PMID 16705744]; 3,3',5-triiodo-L-thyronine [PMID 23397585]; 3-isobutyl-1-methyl-7H-xanthine [PMID 28628672]; FR900359 [PMID 37730182]; N(alpha)-methyl-L-tryptophan [PMID 31054353]; acrolein [PMID 32699268]; alpha-pinene [PMID 32699268]; benzo[a]pyrene [PMID 27901495]; bisphenol A [PMID 28628672]; butan-1-ol [PMID 29432896]; cadmium atom [PMID 24376830]; carmustine [PMID 15980968]; dexamethasone [PMID 28628672]; dieldrin [PMID 31068361]; doxorubicin [PMID 29803840]; genistein [PMID 16705744]; indometacin [PMID 28628672]; methylarsonous acid [PMID 24625837]; ozone [PMID 32699268]; paracetamol [PMID 22230336, 26690555, 33387578]; pirinixic acid [PMID 19710929]; quercetin [PMID 15309432]; temozolomide [PMID 31758290]; triclosan [PMID 30510588]; valproic acid [PMID 23179753, 25979313, 29154799].
ADAM15 is affected by volatile organic compound [PMID 32699268].